Presenilin action in Notch and Wnt signaling

Organism: Homo sapiens
Source: NCI-Nature Pathway Interaction Database ps1pathway

Outcomes:
- protein ubiquitination: activated by: NEDD4 {active}
- apoptosis: activated by: JUN/FOS {active, form 2}
- degradation: activated by: beta catenin (CTNNB1) {inactive, ubiquitinylated lysine}

Steps (the source gives no order; links and order are inferred where one step's product is used by another):

Step 1. Complex assembly
Reaction: LRP6 + FZD1 -> LRP6/FZD1
Where:
  LRP6/FZD1 = complex of LRP6, FZD1
References, PMID: 12857724
Next: step 2

Step 2. Complex assembly
Reaction: LRP6/FZD1 + WNT1 [extracellular region] -> WNT1/FZD1/LRP6
Inhibited by: WNT inhibitory factor 1 (WIF1) [extracellular region]
Where:
  WNT1/FZD1/LRP6 = complex of WNT1, LRP6, FZD1
Next: step 3

Step 3.
Reaction: DVL1 -> DVL1 {active}
Compartment: cytoplasm
Catalyst: CK1 alpha (CSNK1A1) | CK2A1 (CSNK2A1) [nucleus] | WNT1/FZD1/LRP6
References, PMID: 15747065
Next: step 5, step 12, step 4

Step 4.
Reaction: PP2A (PPP2R5D) -> PP2A (PPP2R5D) {active}
Compartment: cytoplasm
Catalyst: DVL1 {active}
Inhibited by: NAKED (NKD1)
Next: step 5, step 6

Step 5. Complex assembly
Reaction: Axin1/APC/beta catenin -> Axin1 {active} + APC {active} + beta catenin (CTNNB1) {active}
Compartment: cytoplasm
Catalyst: GSK3beta {active}
Inhibited by: DVL1 {active} | PP2A (PPP2R5D) {active}
Where:
  Axin1/APC/beta catenin = complex of Axin1, beta catenin (CTNNB1), APC
References, PMID: 15327768
Next: step 9, step 6, step 11

Step 6.
Reaction: Axin1 {active} + APC {active} + beta catenin (CTNNB1) {active} -> Axin1 + APC + beta catenin (CTNNB1)
Compartment: cytoplasm
Catalyst: PP2A (PPP2R5D) {active} | NOTCH1 precursor
Next: step 7

Step 7. Complex assembly
Reaction: APC [cytoplasm] + Axin1 + beta catenin (CTNNB1) [cytoplasm] -> Axin1/APC/beta catenin [cytoplasm]
References, PMID: 11921277
Next: step 5, step 8

Step 8. Complex assembly
Reaction: Axin1/APC/beta catenin -> Axin1 {active} + APC {active} + beta catenin (CTNNB1) {active}
Compartment: cytoplasm
Catalyst: GSK3beta {active}
Inhibited by: FRAT1
References, PMID: 12554650
Next: step 9, step 6, step 11

Step 9. Complex assembly
Reaction: beta TrCP1 (BTRC) + beta catenin (CTNNB1) {active} -> beta catenin/beta TrCP1 {form 1}
Compartment: cytoplasm
Where:
  beta catenin/beta TrCP1 {form 1} = complex of beta catenin (CTNNB1) {active}, beta TrCP1 (BTRC)
References, PMID: 15292388
Next: step 10

Step 10. Complex assembly
Reaction: beta catenin/beta TrCP1 {form 1} -> beta TrCP1 (BTRC) + beta catenin (CTNNB1) {inactive, ubiquitinylated lysine}
Compartment: cytoplasm
Next: step 9, degradation

Step 11. Transport
Reaction: beta catenin (CTNNB1) {active} [cytoplasm] -> beta catenin (CTNNB1) {active} [nucleus]
Next: step 22

Step 12. Complex assembly
Reaction: NOTCH1 precursor + DVL1 {active} [cytoplasm] -> NOTCH1 precursor/DVL1 {inactive}
Where:
  NOTCH1 precursor/DVL1 {inactive} = complex of NOTCH1 precursor, DVL1

Step 13. Complex assembly
Reaction: NOTCH1 precursor + Deltex homolog 1 (DTX1) [cytoplasm] -> NOTCH1 precursor/Deltex homolog 1 {active}
Where:
  NOTCH1 precursor/Deltex homolog 1 {active} = complex of NOTCH1 precursor, Deltex homolog 1 (DTX1)
Next: step 15

Step 14. Complex assembly
Reaction: 2 NOTCH1 precursor + Delta 1 (DLL1) -> Delta 1/NOTCHprecursor
Where:
  Delta 1/NOTCHprecursor = complex of 2 NOTCH1 precursor, Delta 1 (DLL1)
References, PMID: 8923452
Next: step 15

Step 15. Complex assembly
Reaction: Delta 1/NOTCHprecursor + NOTCH1 precursor/Deltex homolog 1 {active} -> Delta 1/NOTCH/NOTCH(cleaved) [extracellular region] + NOTCH/Deltex homolog 1 {active} + NEXT (NOTCH1)
Catalyst: ADAM10
Where:
  Delta 1/NOTCH/NOTCH(cleaved) = complex of Delta 1 (DLL1), 2 NOTCH (NOTCH1)
  NOTCH/Deltex homolog 1 {active} = complex of NOTCH (NOTCH1), Deltex homolog 1 (DTX1)
References, PMID: 12794186
Next: step 16

Step 16.
Reaction: NEXT (NOTCH1) -> NICD (NOTCH1) [cytoplasm]
Catalyst: Gamma Secretase {form 2} [plasma membrane]
Where:
  Gamma Secretase {form 2} = complex of PSENEN, APH1B, NCSTN, APH1A, PSEN1
References, PMID: 10882062
Next: step 17

Step 17. Transport
Reaction: NICD (NOTCH1) [cytoplasm] -> NICD (NOTCH1) [nucleus]
References, PMID: 10359821
Next: step 18, step 19

Step 18.
Reaction: JUN/FOS -> JUN/FOS {active, form 2}
Compartment: nucleus
Catalyst: Erk1 (MAPK3) {active} | NAKED (NKD1) | Erk2 (MAPK1) {active}
Inhibited by: NICD (NOTCH1)
Where:
  JUN/FOS = complex of Jun, Fos
  JUN/FOS {active, form 2} = complex of Jun, Fos
References, PMID: 11739397
Next: apoptosis

Step 19. Complex assembly
Reaction: RBPSUH (RBPJ) + NICD (NOTCH1) -> NICD/RBPSUH
Compartment: nucleus
Where:
  NICD/RBPSUH = complex of RBPSUH (RBPJ), NICD (NOTCH1)
References, PMID: 9171444

Step 20.
Reaction: CtBP/CBP/TCF1/TLE1/AES -> CtBP/CBP/TCF1/TLE1/AES {active}
Compartment: nucleus
Catalyst: HDAC1 {active}
Where:
  CtBP/CBP/TCF1/TLE1/AES = complex of CBP (CREBBP), TLE1, AES (TLE5), CtBP (CTBP1), TCF1 (HNF1A)
  CtBP/CBP/TCF1/TLE1/AES {active} = complex of CBP (CREBBP), TLE1, AES (TLE5), CtBP (CTBP1), TCF1 (HNF1A)
Next: step 23, step 24, step 25, step 22

Step 21.
Reaction: Nemo like kinase (NLK) -> Nemo like kinase (NLK) {active}
Catalyst: TAB1 | TAK1 (MAP3K7)
References, PMID: 10391247
Next: step 22

Step 22. Complex assembly
Reaction: CtBP/CBP/TCF1/TLE1/AES {active} + beta catenin (CTNNB1) {active} -> beta catenin/TCF1/CtBP/CBP/TLE1/AES/SMAD4
Compartment: nucleus
Inhibited by: Nemo like kinase (NLK) {active}
Where:
  beta catenin/TCF1/CtBP/CBP/TLE1/AES/SMAD4 = complex of CBP (CREBBP), beta catenin (CTNNB1), TLE1, AES (TLE5), CtBP (CTBP1), TCF1 (HNF1A)
Next: step 23, step 24, step 25

Step 23. Gene expression
Product: PPAR Delta (PPARD)
Activated by: beta catenin/TCF1/CtBP/CBP/TLE1/AES/SMAD4 [nucleus]
Inhibited by: CtBP/CBP/TCF1/TLE1/AES {active} [nucleus]

Step 24. Gene expression
Product: MYC
Activated by: beta catenin/TCF1/CtBP/CBP/TLE1/AES/SMAD4 [nucleus]
Inhibited by: CtBP/CBP/TCF1/TLE1/AES {active} [nucleus]

Step 25. Gene expression
Product: Cyclin D1 (CCND1)
Activated by: beta catenin/TCF1/CtBP/CBP/TLE1/AES/SMAD4 [nucleus]
Inhibited by: CtBP/CBP/TCF1/TLE1/AES {active} [nucleus]

Step 26. Complex assembly
Reaction: beta catenin/beta TrCP1 {form 2} -> beta catenin (CTNNB1) {inactive, ubiquitinylated lysine} [cytoplasm]
Catalyst: Gamma Secretase {form 2} [plasma membrane]
Where:
  beta catenin/beta TrCP1 {form 2} = complex of beta TrCP1 (FBXW11), beta catenin (CTNNB1) {active}
References, PMID: 11266469
Next: degradation

Step 27. Complex assembly
Reaction: DKK2 + LRP6 + DKK1 + Kremen 2 (KREMEN2) -> DKK2/LRP6/Kremen 2 + DKK1/LRP6/Kremen 2
Where:
  DKK2/LRP6/Kremen 2 = complex of Kremen 2 (KREMEN2), LRP6, DKK2
  DKK1/LRP6/Kremen 2 = complex of Kremen 2 (KREMEN2), DKK1, LRP6
References, PMID: 11357136

Participating genes (46): ADAM10, APC, APH1A, APH1B, AXIN1, BTRC, CCND1, CREBBP, CSNK1A1, CSNK2A1, CTBP1, CTNNB1, DKK1, DKK2, DLL1, DTX1, DVL1, FBXW11, FOS, FRAT1, FZD1, GSK3B, HDAC1, HNF1A, JUN, KREMEN2, LRP6, MAP3K7, MAPK1, MAPK3, MYC, NCSTN, NEDD4, NKD1, NLK, NOTCH1, PPARD, PPP2R5D, PSEN1, PSENEN, RBPJ, TAB1, TLE1, TLE5, WIF1, WNT1